PF-956980
Type: synthetic organic

Targets:
1. Janus kinase 1 [JAK1] (inhibitor, inhibition, non-selective; pIC50 8.1; human; PMID 32352776)
2. Janus kinase 2 [JAK2] (inhibitor, inhibition, non-selective; pIC50 8.1; human; PMID 32352776)
3. Janus kinase 3 [JAK3] (inhibitor, inhibition, non-selective; pIC50 8.6; human; PMID 32352776)
4. tyrosine kinase 2 [TYK2] (inhibitor, inhibition, non-selective; pIC50 6.9; human; PMID 32352776)